Cetirizine
Homo sapiens, Comparative Toxicogenomics Database, MeSH D017332

Cetirizine analog results in decreased activity of protein:
- ALOX5, CYP3A4 (PMID 15482930)

Cetirizine results in decreased activity of protein:
- CYP3A4 (PMID 15482930)

Cetirizine analog binds to protein:
- HRH1 (PMID 15482930)

Cetirizine binds to protein:
- HRH1 (PMID 15482930)

Interactions in context:
- ABCB1 protein results in increased export of Cetirizine (PMID 12584158)
- [montelukast co-treated with Cetirizine] results in decreased expression of CXCL8 protein (PMID 15061398)
- Cetirizine binds to and results in decreased activity of HRH1 protein (PMID 16401869)
- [montelukast co-treated with Cetirizine] results in decreased expression of IL5 protein (PMID 15061398)

Effects on cell and tissue processes:
- Cetirizine results in decreased leukocyte chemotaxis, in Blood (PMID 7751519)
- Cetirizine affects steroid biosynthetic process, in Adrenal Cortex, Cell Line, Tumor (PMID 29409762)
- [Cetirizine affects steroid biosynthetic process] which affects the chemical synthesis of Adrenal Cortex Hormones, in Adrenal Cortex, Cell Line, Tumor (PMID 29409762)
- [Cetirizine affects steroid biosynthetic process] which affects the chemical synthesis of Androgens, in Adrenal Cortex, Cell Line, Tumor (PMID 29409762)
- [Cetirizine affects steroid biosynthetic process] which affects the chemical synthesis of Estrogens, in Adrenal Cortex, Cell Line, Tumor (PMID 29409762)
- [Cetirizine affects steroid biosynthetic process] which affects the chemical synthesis of Gonadal Steroid Hormones, in Adrenal Cortex, Cell Line, Tumor (PMID 29409762)
- [Cetirizine affects steroid biosynthetic process] which results in decreased chemical synthesis of Androstenedione, in Adrenal Cortex, Cell Line, Tumor (PMID 29409762)
- [Cetirizine affects steroid biosynthetic process] which results in decreased chemical synthesis of Testosterone, in Adrenal Cortex, Cell Line, Tumor (PMID 29409762)
- [Cetirizine affects steroid biosynthetic process] which results in increased chemical synthesis of 17-alpha-Hydroxypregnenolone, in Adrenal Cortex, Cell Line, Tumor (PMID 29409762)
- [Cetirizine affects steroid biosynthetic process] which results in increased chemical synthesis of Dehydroepiandrosterone, in Adrenal Cortex, Cell Line, Tumor (PMID 29409762)
- [Cetirizine affects steroid biosynthetic process] which results in increased chemical synthesis of Pregnenolone, in Adrenal Cortex, Cell Line, Tumor (PMID 29409762)
- Cetirizine inhibits the reaction [Carbachol results in increased vasodilation], in Skin (PMID 1382539)
- Cetirizine inhibits the reaction [EDN1 protein results in increased vasodilation], in Skin (PMID 1382539)
- Cetirizine inhibits the reaction [Histamine results in increased vasodilation], in Skin (PMID 1382539)
